RNASET2: innate immunity interactions
Curated in InnateDB. Organism: Homo sapiens.

CREB1 interacts with RNASET2 (physical association; RNASET2 dna). chromatin immunoprecipitation array, lymphocyte, chronic myeloid leukemia cell line, PMID 18160048